Thiamine Metabolism in Saccharomyces cerevisiae
Subsystem of Szappanos2011_GeneticInteractionNetwork_YeastMetabolism (BioModels MODEL1107190000), a genome-scale metabolic model of Saccharomyces cerevisiae. It holds 14 reactions and 6 genes.

1. 4 amino 5 hydroxymethyl 2 methylpyrimidine synthetase (AHMMPS)
   5 amino 1 5 phospho D ribosyl imidazole + 2 H → 4 Amino 5 hydroxymethyl 2 methylpyrimidine + Glycolaldehyde + Phosphate  (cytosol)

2. hydroxymethylpyrimidine kinase ATP (HMPK1), EC 2.7.1.49
   4 Amino 5 hydroxymethyl 2 methylpyrimidine + ATP → 4 Amino 2 methyl 5 phosphomethylpyrimidine + ADP + H  (cytosol)
   Genes: THI20 [YOL055C] or THI21 [YPL258C] or THI22 [YPR121W]

3. phosphomethylpyrimidine kinase (PMPK), EC 2.7.4.7
   4 Amino 2 methyl 5 phosphomethylpyrimidine + ATP → 2 Methyl 4 amino 5 hydroxymethylpyrimidine diphosphate + ADP  (cytosol)
   Genes: THI20 [YOL055C] or THI21 [YPL258C]

4. thiamine phosphate diphosphorylase (TMPPP), EC 2.5.1.3
   2 Methyl 4 amino 5 hydroxymethylpyrimidine diphosphate + 4 Methyl 5 2 phosphoethyl thiazole + H → Diphosphate + Thiamin monophosphate  (cytosol)
   Genes: THI6 [YPL214C]

5. thiamin phosphatase (THMP), EC 3.1.3.2
   H2O + Thiamin monophosphate → Phosphate + Thiamin  (cytosol)

6. thiamine diphosphokinase (TMDPK), EC 2.7.6.2
   ATP + Thiamin → AMP + H + Thiamine diphosphate  (cytosol)
   Genes: THI80 [YOR143C]

7. thiamine diphosphate kinase (TMDPPK), EC 2.7.4.15
   ATP + Thiamine diphosphate → ADP + Thiamin triphosphate  (cytosol)
   Genes: THI80 [YOR143C]

8. thiamine phosphate kinase (TMPKr), EC 2.7.4.16
   ATP + Thiamin monophosphate ⇌ ADP + Thiamine diphosphate  (cytosol)

9. thiaminase (TMN), EC 3.5.99.2
   H2O + Thiamin → 4 Amino 5 hydroxymethyl 2 methylpyrimidine + 4 Methyl 5 2 hydroxyethyl thiazole + H  (cytosol)

10. hydroxyethylthiazole kinase (HETZK), EC 2.7.1.50
   4 Methyl 5 2 hydroxyethyl thiazole + ATP → 4 Methyl 5 2 phosphoethyl thiazole + ADP + H  (cytosol)
   Genes: THI6 [YPL214C]

11. thiamin diphosphatase extracellular (THMDPe), EC 3.1.3.2
   2 H2O + Thiamine diphosphate → H + 2 Phosphate + Thiamin  (extra_organism)
   Genes: PHO3 [YBR092C]

12. thiamin phosphatase extracellular (THMPe), EC 3.1.3.2
   H2O + Thiamin monophosphate → Phosphate + Thiamin  (extra_organism)
   Genes: PHO3 [YBR092C]

13. thiazole phosphate synthesis xylulose 5 phosphate yeast specific (THZPSN1_SC)
   O Acetyl L homoserine + L Cysteine + Glycine + H + D Xylulose 5 phosphate → 4 Aminobutanoate + 4 Methyl 5 2 phosphoethyl thiazole + Acetate + CO2 + 3 H2O + Ammonium + Pyruvate  (cytosol)

14. thiazole phosphate synthesis ribose 5 phosphate yeast specifc (THZPSN2_SC)
   O Acetyl L homoserine + L Cysteine + Glycine + H + alpha D Ribose 5 phosphate → 4 Aminobutanoate + 4 Methyl 5 2 phosphoethyl thiazole + Acetate + CO2 + 3 H2O + Ammonium + Pyruvate  (cytosol)

Genes: THI6, THI20, THI21, THI22, PHO3, THI80